Cortodoxone (cpd03268) in ModelSEED biochemistry

formula C21H30O4, charge 0, mass 346.0; SMILES C[C@]12CCC(=O)C=C1CC[C@@H]1[C@@H]2CC[C@@]2(C)[C@H]1CC[C@]2(O)C(=O)CO; InChIKey WHBHBVVOGNECLV-OBQKJFGGSA-N

Synonyms: 11-Deoxycortisol; 11-deoxy-cortisol; 11-deoxycortisol; 11-desoxy-17-hydroxycorticosterone; 11-desoxycortisol; 11-desoxycortisone; 17,21-dihydroxypregn-4-ene-3,20-dione; Cortodoxone (USAN)

KEGG C05488; MetaCyc 11-DEOXY-CORTISOL; ChEBI 28324; BiGG 11docrtsl

Formed in:
- O2 + 17alpha-Hydroxyprogesterone + AH2 <=> H2O + Cortodoxone + A (rxn06361, EC 1.14.99.10)
- NADPH + O2 + H+ + 17alpha-Hydroxyprogesterone => H2O + NADP + Cortodoxone (rxn26985, EC 1.14.99.10)
- O2 + 2 H+ + 17alpha-Hydroxyprogesterone + 2 Reduced-adrenal-ferredoxins <=> H2O + Cortodoxone + 2 Oxidized-adrenal-ferredoxins (rxn44375)
- O2 + 17alpha-Hydroxyprogesterone + reduced [NADPH--hemoprotein reductase] <=> H2O + H+ + Cortodoxone + oxidized [NADPH--hemoprotein reductase] (rxn52934)
- Cortodoxone [inside] <=> Cortodoxone [outside] (rxn59341)
- O2 + 17alpha-Hydroxyprogesterone + Reduced flavin <=> H2O + H+ + Cortodoxone + Flavin (rxn59613)
Consumed in:
- NADH + H+ + Cortodoxone <=> NAD + 17alpha,21-Dihydroxypregnenolone (rxn03317, EC 1.1.1.145, 5.3.3.1)
- NADPH + H+ + Cortodoxone <=> NADP + 17alpha,21-Dihydroxypregnenolone (rxn03319, EC 1.1.1.145, 5.3.3.1)
- O2 + 2 H+ + Cortodoxone + Reducedferredoxin <=> H2O + Cortisol + Oxidizedferredoxin (rxn06262, EC 1.14.15.4)
- NADPH + O2 + H+ + Cortodoxone => H2O + NADP + Cortisol (rxn26986, EC 1.14.15.4)
- O2 + 2 H+ + Cortodoxone + 2 Reduced-adrenal-ferredoxins <=> H2O + Cortisol + 2 Oxidized-adrenal-ferredoxins (rxn45455)
- O2 + 2 H+ + Cortodoxone + 2 Reduced adrenodoxin <=> H2O + Cortisol + 2 Oxidized adrenodoxin (rxn52213)